One subsystem of Published model iCR744, a genome-scale metabolic model of an organism that the file does not name: 1 reaction and 1 gene.
The model file names no subsystems; reactions are grouped by the subsystem or pathway that their identifiers have in BiGG, VMH, KEGG or MetaCyc, so a group may be only a fragment of its pathway.

reaction | equation | compartment | EC | gene rule | PMID
dihydroneopterin aldolase | dhnpt → 2ahhmp + gcald | cytoplasm | - | Rfer_0814 | -

Subsystem: Folate biosynthesis